MNXR120452: reaction in the MetaNetX namespace

Reaction: 8-O-methyl-fusarubinlactone (MNXM164399) = 8-O-methylanhydrofusarubinlactol (MNXM166707)
Not balanced or not checked.
Compounds:
- 8-O-methyl-fusarubinlactone (MNXM164399; metacycM:CPD-18197), C16H14O8, charge 0, SMILES COC1=CC(OC)=C(O)C2=C1C(=O)C1=C(CC(C)(O)OC1=O)C2=O
- 8-O-methylanhydrofusarubinlactol (MNXM166707; metacycM:CPD-18189), C16H14O7, charge 0, SMILES COC1=CC(OC)=C(O)C2=C1C(=O)C1=C(C=C(C)OC1O)C2=O

The same reaction in each source database:
- MetaCyc RXN-16866: 8-O-methyl-fusarubinlactone => 8-O-methylanhydrofusarubinlactol
- ModelSEED rxn42164: 8-O-methyl-fusarubinlactone = 8-O-methylanhydrofusarubinlactol
